C11orf87
Organism: Homo sapiens
Identifier: Q6NUJ2
Protein name: Uncharacterized protein C11orf87

Regulation collected from pathway and interaction resources:
Binding partners, no direction known: KRTAP10-8 [HuRI, IntAct; PMID 25416956, 32296183]

Intercellular roles and location: cell surface, plasma membrane transmembrane, transmembrane, transmembrane predicted